2-dehydropantolactone reductase (Si-specific)
EC 1.1.1.214
Class: Oxidoreductases > Acting on the CH-OH group of donors > With NAD+ or NADP+ as acceptor
Systematic name: (R)-pantolactone:NADP+ oxidoreductase (Si-specific)
Also called: 2-oxopantoyl lactone reductase; 2-ketopantoyl lactone reductase; ketopantoyl lactone reductase; 2-dehydropantoyl-lactone reductase (B-specific); (R)-pantolactone:NADP+ oxidoreductase (B-specific); 2-dehydropantolactone reductase (B-specific)

Reaction
  (R)-pantolactone + NADP+ = 2-dehydropantolactone + NADPH + H+

Reactions in KEGG
  (R)-Pantolactone + NADP+ <=> Dihydro-4,4-dimethyl-2,3-furandione + NADPH + H+ (R03155)

Substrates
  (R)-pantolactone; NADP+

Products
  2-dehydropantolactone; NADPH; H+

Comment
  The Escherichia coli enzyme differs from that from yeast [EC 1.1.1.168 2-dehydropantolactone reductase (Re-specific)], which is specific for the Re-face of NADP+, and in receptor requirements from EC 1.1.99.26 3-hydroxycyclohexanone dehydrogenase.

History
  EC 1.1.1.214 created 1986, modified 1999, modified 2013

References
  Wilken DR et al. Ketopantoic acid and ketopantoyl lactone reductases. Stereospecificity of transfer of hydrogen from reduced nicotinamide adenine dinucleotide phosphate. J Biol Chem 250:2311-4 (1975) PMID:234966
